XMP biosynthesis via salvage pathway in Parabacteroides distasonis (strain ATCC 8503 / DSM 20701 / CIP 104284 / JCM 5825 / NCTC 11152)

Class: Purine metabolism

Sub-pathway: XMP from xanthine
Step 1 of 1: Xanthine phosphoribosyltransferase, gene xpt (BDI_1502), UniProt A6LC43, EC 2.4.2.22
  XMP + diphosphate = xanthine + 5-phospho-alpha-D-ribose 1-diphosphate [RHEA:10800]
  Location: Cytoplasm
  Function: Converts the preformed base xanthine, a product of nucleic acid breakdown, to xanthosine 5'-monophosphate (XMP), so it can be reused for RNA or DNA synthesis.
  Evidence for the pathway: by sequence model
